Alpha-ribazole biosynthesis in Cupriavidus taiwanensis (strain DSM 17343 / BCRC 17206 / CCUG 44338 / CIP 107171 / LMG 19424 / R1) (Ralstonia taiwanensis (strain LMG 19424))

Class: Nucleoside biosynthesis

Sub-pathway: alpha-ribazole from 5,6-dimethylbenzimidazole
Step 1 of 2: Nicotinate-nucleotide--dimethylbenzimidazole phosphoribosyltransferase, gene cobT (RALTA_A2442), UniProt B3R647, EC 2.4.2.21
  5,6-dimethylbenzimidazole + nicotinate beta-D-ribonucleotide = alpha-ribazole 5'-phosphate + nicotinate + H(+) [RHEA:11196]
  Function: Catalyzes the synthesis of alpha-ribazole-5'-phosphate from nicotinate mononucleotide (NAMN) and 5,6-dimethylbenzimidazole (DMB).
  Evidence for the pathway: by sequence model
